Organism: Homo sapiens

Subunits
Retinoic acid receptor RXR-beta (RXRB, UniProt P28702). Nuclear hormone receptor. Involved in the retinoic acid response pathway. Binds 9-cis retinoic acid (9C-RA)
Thyroid hormone receptor beta (THRB, UniProt P10828). High affinity receptor for triiodothyronine

Enzyme or complex: THRB-RXRB complex